# 4-(1-Methyl-2-pyrrolidinyl)-3-oxobutanoate <=> Tropinone
KEGG reaction R06733

[Equation]
4-(1-Methyl-2-pyrrolidinyl)-3-oxobutanoate <=> Tropinone

[Pathways]
- Tropane, piperidine and pyridine alkaloid biosynthesis (map00960)
- Metabolic pathways (map01100)
- Biosynthesis of secondary metabolites (map01110)

[Orthologs]
- ecgonone synthase (CYP82M3, K25581)

[Comment]
- tropinone synthase
- incomplete reaction
